dodecanoyl-CoA + L-tyrosine = N-(dodecanoyl)-L-tyrosine + CoA + H(+)
Rhea reaction RHEA:88403

Left side:
- dodecanoyl-CoA [lauroyl-CoA(4−)]: CHEBI:57375; formula C33H54N7O17P3S, charge -4; SMILES CCCCCCCCCCCC(=O)SCCNC(=O)CCNC(=O)[C@H](O)C(C)(C)COP(=O)([O-])OP(=O)([O-])OC[C@H]1O[C@@H](n2cnc3c(N)ncnc32)[C@H](O)[C@@H]1OP(=O)([O-])[O-]
- L-tyrosine [L-tyrosine zwitterion]: CHEBI:58315; formula C9H11NO3, charge 0; SMILES [NH3+][C@@H](Cc1ccc(O)cc1)C(=O)[O-]
Right side:
- N-(dodecanoyl)-L-tyrosine [N-(dodecanoyl)-L-tyrosine(1-)]: CHEBI:747640; formula C21H32NO4, charge -1
- CoA [coenzyme A(4−)]: CHEBI:57287; formula C21H32N7O16P3S, charge -4; SMILES CC(C)(COP(=O)([O-])OP(=O)([O-])OC[C@H]1O[C@@H](n2cnc3c(N)ncnc32)[C@H](O)[C@@H]1OP(=O)([O-])[O-])[C@@H](O)C(=O)NCCC(=O)NCCS
- H(+) [hydron]: CHEBI:15378; formula H, charge 1; SMILES [H+]
Status: approved, chemically balanced.
Cross-references: MetaCyc RXN-25843
Specific form of: a fatty acyl-CoA + L-tyrosine = an N-(fatty acyl)-L-tyrosine + CoA + H(+) (RHEA:88235)

Literature: PMID:37328106, PMID:34099916
